OptFlux repository model iOD907: Glycolysis / Gluconeogenesis and Pentose phosphate pathway
Organism: Kluyveromyces lactis NRRL Y-1140
1 reaction and 1 gene.

1. R02739 C3 (alpha-D-Glucose6-phosphate<=>beta-D-Glucose6-phosphate) (01492), EC 5.1.3.15, 5.3.1.9
   C00668_alpha-D-Glucose 6-phosphate_C6H13O9P <-> C01172_beta-D-Glucose 6-phosphate_C6H13O9P  (cytoplasmic)
   Genes: RAG2_KLLA0E23519g
   KEGG R02739